One subsystem of iEKO11_1354, a genome-scale metabolic model of Escherichia coli KO11FL: 228 reactions and 180 genes.

reaction | equation | compartment | EC | gene rule | PMID
4-amino-4-deoxychorismate synthase | Chorismate + L-Glutamine → 4-amino-4-deoxychorismate + L-Glutamate | cytosol | 2.6.1.85 | EKO11_0384 and EKO11_1961 | -
4-aminobenzoate synthase | 4-amino-4-deoxychorismate → 4-Aminobenzoate + H+ + Pyruvate | cytosol | 4.1.3.38 | EKO11_2738 | -
Dihydropteroate synthase | 4-Aminobenzoate + 6-hydroxymethyl-dihydropterin pyrophosphate → Dihydropteroate + Diphosphate | cytosol | 2.5.1.15 | EKO11_0541 | -
Dihydrofolate synthase | ATP + Dihydropteroate + L-Glutamate → ADP + 7,8-Dihydrofolate + H+ + Phosphate | cytosol | 6.3.2.12, 6.3.2.17 | EKO11_1450 | -
Dihydrofolate reductase | 7,8-Dihydrofolate + H+ + NADPH ⇌ NADP+ + 5,6,7,8-Tetrahydrofolate | cytosol | 1.5.1.3 | EKO11_2171 or EKO11_3864 | -
1-deoxy-D-xylulose 5-phosphate synthase | Glyceraldehyde 3-phosphate + H+ + Pyruvate → CO2 + 1-deoxy-D-xylulose 5-phosphate | cytosol | 2.2.1.7 | EKO11_3429 | -
1-deoxy-D-xylulose reductoisomerase | 1-deoxy-D-xylulose 5-phosphate + H+ + NADPH → 2-C-methyl-D-erythritol 4-phosphate + NADP+ | cytosol | 1.1.1.267 | EKO11_3745 | -
2-C-methyl-D-erythritol 4-phosphate cytidylyltransferase | 2-C-methyl-D-erythritol 4-phosphate + CTP + H+ → 4-(cytidine 5'-diphospho)-2-C-methyl-D-erythritol + Diphosphate | cytosol | 2.7.7.60 | EKO11_1022 | -
4-(cytidine 5'-diphospho)-2-C-methyl-D-erythritol kinase | 4-(cytidine 5'-diphospho)-2-C-methyl-D-erythritol + ATP → 2-phospho-4-(cytidine 5'-diphospho)-2-C-methyl-D-erythritol + ADP + H+ | cytosol | 2.7.1.148 | EKO11_2646 | -
2-C-methyl-D-erythritol 2,4-cyclodiphosphate synthase | 2-phospho-4-(cytidine 5'-diphospho)-2-C-methyl-D-erythritol → 2-C-methyl-D-erythritol 2,4-cyclodiphosphate + CMP | cytosol | 4.6.1.12 | EKO11_1023 | -
2C-methyl-D-erythritol 2,4 cyclodiphosphate dehydratase | 2-C-methyl-D-erythritol 2,4-cyclodiphosphate + 2 Flavodoxin reduced + H+ → 2 Flavodoxin semi oxidized + 1-hydroxy-2-methyl-2-(E)-butenyl 4-diphosphate + H2O | cytosol | - | (EKO11_0836 and EKO11_1218) or (EKO11_3193 and EKO11_1218) | -
1-hydroxy-2-methyl-2-(E)-butenyl 4-diphosphate reductase (dmpp) | 1-hydroxy-2-methyl-2-(E)-butenyl 4-diphosphate + H+ + NADH → Dimethylallyl diphosphate + H2O + NAD+ | cytosol | 1.17.1.2 | EKO11_3884 | -
Dimethylallyltranstransferase | Dimethylallyl diphosphate + Isopentenyl diphosphate → Geranyl diphosphate + Diphosphate | cytosol | 2.5.1.1 | EKO11_3428 | -
Geranyltranstransferase | Geranyl diphosphate + Isopentenyl diphosphate → Farnesyl diphosphate + Diphosphate | cytosol | 2.5.1.10 | EKO11_3428 | -
Heme O synthase | Farnesyl diphosphate + H2O + Protoheme → Heme O + Diphosphate | cytosol | 2.5.1.- | EKO11_3418 | -
Octaprenyl pyrophosphate synthase | Farnesyl diphosphate + 5 Isopentenyl diphosphate → All-trans-Octaprenyl diphosphate + 5 Diphosphate | cytosol | 2.5.1.90 | EKO11_0531 | -
1,4-dihydroxy-2-naphthoate octaprenyltransferase | 1,4-Dihydroxy-2-naphthoate + H+ + All-trans-Octaprenyl diphosphate → 2-Demethylmenaquinol 8 + CO2 + Diphosphate | cytosol | 2.5.1.74 | EKO11_4385 | -
S-adenosylmethione:2-demthylmenaquinole methyltransferase (menaquinone 8) | 2-Demethylmenaquinol 8 + S-Adenosyl-L-methionine → S-Adenosyl-L-homocysteine + H+ + Menaquinol 8 | cytosol | 2.1.1.163 | EKO11_4524 | -
Hydroxybenzoate octaprenyltransferase | 4-Hydroxybenzoate + All-trans-Octaprenyl diphosphate → 3-Octaprenyl-4-hydroxybenzoate + Diphosphate | cytosol | 2.5.1.39 | EKO11_4280 | -
Octaprenyl-hydroxybenzoate decarboxylase | 3-Octaprenyl-4-hydroxybenzoate + H+ → 2-Octaprenylphenol + CO2 | cytosol | 4.1.1.98 | EKO11_4516 and EKO11_1454 | -
2-Octaprenylphenol hydroxylase | 2-Octaprenylphenol + 0.5 O2 → 2-Octaprenyl-6-hydroxyphenol | cytosol | - | EKO11_4522 | -
2-octaprenyl-6-hydroxyphenol methylase | 2-Octaprenyl-6-hydroxyphenol + S-Adenosyl-L-methionine → 2-Octaprenyl-6-methoxyphenol + S-Adenosyl-L-homocysteine + H+ | cytosol | 2.1.1.222 | EKO11_1530 | -
2-octaprenyl-6-methoxyphenol hydroxylase | 2-Octaprenyl-6-methoxyphenol + 0.5 O2 → 2-Octaprenyl-6-methoxy-1,4-benzoquinol | cytosol | - | EKO11_0824 | -
2-Octaprenyl-6-methoxy-benzoquinol methylase | 2-Octaprenyl-6-methoxy-1,4-benzoquinol + S-Adenosyl-L-methionine → 2-Octaprenyl-3-methyl-6-methoxy- 1,4-benzoquinol + S-Adenosyl-L-homocysteine + H+ | cytosol | 2.1.1.201 | EKO11_4524 | -
2-Octaprenyl-3-methyl-6-methoxy-1,4-benzoquinol hydroxylase | 2-Octaprenyl-3-methyl-6-methoxy- 1,4-benzoquinol + 0.5 O2 → 2-Octaprenyl-3-methyl-5-hydroxy-6-methoxy-1,4-benzoquinol | cytosol | - | EKO11_3204 | -
3-Dimethylubiquinonol 3-methyltransferase | 2-Octaprenyl-3-methyl-5-hydroxy-6-methoxy-1,4-benzoquinol + S-Adenosyl-L-methionine → S-Adenosyl-L-homocysteine + H+ + Ubiquinol-8 | cytosol | 2.1.1.64 | EKO11_1530 | -
2-Octaprenyl-3-methyl-6-methoxy-1,4-benzoquinol hydroxylase (anaerobic) | 2-Octaprenyl-3-methyl-6-methoxy- 1,4-benzoquinol + 2 ATP + 3 H2O + NAD+ → 2-Octaprenyl-3-methyl-5-hydroxy-6-methoxy-1,4-benzoquinol + 2 ADP + 3 H+ + NADH + 2 Phosphate | cytosol | - | - | -
2-octaprenyl-6-methoxyphenol hydroxylase (anaerobic) | 2-Octaprenyl-6-methoxyphenol + 2 ATP + 3 H2O + NAD+ → 2-Octaprenyl-6-methoxy-1,4-benzoquinol + 2 ADP + 3 H+ + NADH + 2 Phosphate | cytosol | - | - | -
2-Octaprenylphenol hydroxylase (anaerobic) | 2-Octaprenylphenol + 2 ATP + 3 H2O + NAD+ → 2-Octaprenyl-6-hydroxyphenol + 2 ADP + 3 H+ + NADH + 2 Phosphate | cytosol | - | - | -
Undecaprenyl diphosphate synthase | Farnesyl diphosphate + 8 Isopentenyl diphosphate → 8 Diphosphate + Undecaprenyl diphosphate | cytosol | 2.5.1.31 | EKO11_3744 | -
Isopentenyl-diphosphate D-isomerase | Isopentenyl diphosphate ⇌ Dimethylallyl diphosphate | cytosol | 5.3.3.2 | EKO11_0842 | -
1-hydroxy-2-methyl-2-(E)-butenyl 4-diphosphate reductase (ipdp) | 1-hydroxy-2-methyl-2-(E)-butenyl 4-diphosphate + H+ + NADH → H2O + Isopentenyl diphosphate + NAD+ | cytosol | 1.17.1.2 | EKO11_3884 | -
2C-methyl-D-erythritol 2,4 cyclodiphosphate dehydratase | 2-C-methyl-D-erythritol 2,4-cyclodiphosphate + NADH → 1-hydroxy-2-methyl-2-(E)-butenyl 4-diphosphate + H2O + NAD+ | cytosol | - | EKO11_1218 | -
Pyridoxine 5'-phosphate synthase | 1-deoxy-D-xylulose 5-phosphate + NAD+ + O-Phospho-4-hydroxy-L-threonine → CO2 + 2 H2O + H+ + NADH + Pyridoxine 5'-phosphate + Phosphate | cytosol | - | EKO11_3860 and EKO11_1169 | -
Pyridoxine 5'-phosphate oxidase (anaerboic | NAD+ + Pyridoxine 5'-phosphate → H+ + NADH + Pyridoxal 5'-phosphate | cytosol | - | - | -
D-alanine transaminase | D-Alanine + Pyridoxal 5'-phosphate → Pyridoxamine 5'-phosphate + Pyruvate | cytosol | - | EKO11_1182 or EKO11_2966 | -
Hypothetical enyme | H2O + Pyridoxamine 5'-phosphate → Phosphate + Pyridoxamine | cytosol | 3.1.3.74 | - | -
Pyridoxamine kinase | ATP + Pyridoxamine → ADP + H+ + Pyridoxamine 5'-phosphate | cytosol | 2.7.1.35 | EKO11_1310 | -
Pyridoxamine 5'-phosphate oxidase | H2O + O2 + Pyridoxamine 5'-phosphate → Hydrogen peroxide + Ammonium + Pyridoxal 5'-phosphate | cytosol | 1.4.3.5 | EKO11_2136 | -
Alanine transaminase | L-Alanine + Pyridoxal 5'-phosphate → Pyridoxamine 5'-phosphate + Pyruvate | cytosol | - | EKO11_2966 or EKO11_1182 | -
Pyridoxal 5-phosphate phosphatase | H2O + Pyridoxal 5'-phosphate → Phosphate + Pyridoxal | cytosol | 3.1.3.74 | EKO11_3400 or EKO11_4531 or EKO11_3120 | -
Pyridoxal kinase | ATP + Pyridoxal → ADP + H+ + Pyridoxal 5'-phosphate | cytosol | 2.7.1.35 | EKO11_2138 or EKO11_1310 | -
Pyridoxine 5'-phosphate oxidase | O2 + Pyridoxine 5'-phosphate → Hydrogen peroxide + Pyridoxal 5'-phosphate | cytosol | 1.4.3.5 | EKO11_2136 | -
Pyridoxine 5-phosphate phosphatase | H2O + Pyridoxine 5'-phosphate → Phosphate + Pyridoxine | cytosol | 3.1.3.74 | EKO11_3120 | -
Pyridoxine kinase | ATP + Pyridoxine → ADP + H+ + Pyridoxine 5'-phosphate | cytosol | 2.7.1.35 | EKO11_1310 | -
Thiazole phosphate synthesis | ATP + Dehydroglycine + 1-deoxy-D-xylulose 5-phosphate + H+ + IscS with bound sulfur + NADPH → 4-Methyl-5-(2-phosphoethyl)-thiazole + AMP + CO2 + 2 H2O + IscS sulfur acceptor protein + NADP+ + Diphosphate | cytosol | - | EKO11_1203 and EKO11_4329 and EKO11_4332 and EKO11_3426 and EKO11_4330 | -
Thiamine-phosphate diphosphorylase | 2-Methyl-4-amino-5-hydroxymethylpyrimidine diphosphate + 4-Methyl-5-(2-phosphoethyl)-thiazole + H+ → Diphosphate + Thiamin monophosphate | cytosol | 2.5.1.3 | EKO11_4328 | -
Thiamine-phosphate kinase | ATP + Thiamin monophosphate → ADP + Thiamine diphosphate | cytosol | 2.7.4.16 | EKO11_3432 | -
Thiamin pyrophosphatase | H2O + Thiamine diphosphate → H+ + Phosphate + Thiamin monophosphate | cytosol | 3.6.1.-, 3.6.1.15 | EKO11_2700 | -
ThDP adenylyl transferase | ADP + H+ + Thiamine diphosphate → Adenosine thiamine triphosphate + Phosphate | cytosol | 2.7.7 | - | -
ISC Cysteine desulfuration | L-Cysteine + IscS sulfur acceptor protein → L-Alanine + IscS with bound sulfur | cytosol | - | EKO11_1203 | -
8-amino-7-oxononanoate synthase | L-Alanine + Pimeloyl-[acyl-carrier protein] → 8-Amino-7-oxononanoate + Acyl carrier protein + CO2 | cytosol | 2.3.1.47 | EKO11_3110 | -
Adenosylmethionine-8-amino-7-oxononanoate transaminase | 8-Amino-7-oxononanoate + S-Adenosyl-L-methionine ⇌ S-Adenosyl-4-methylthio-2-oxobutanoate + 7,8-Diaminononanoate | cytosol | 2.6.1.62 | EKO11_3112 | -
Dethiobiotin synthase | ATP + CO2 + 7,8-Diaminononanoate → ADP + Dethiobiotin + 3 H+ + Phosphate | cytosol | 6.3.3.3 | EKO11_3108 | -
Biotin synthase | [2Fe-2S] iron-sulfur cluster + S-Adenosyl-L-methionine + Dethiobiotin → [2Fe-1S] desulfurated iron-sulfur cluster + Biotin + 5'-Deoxyadenosine + H+ + L-Methionine | cytosol | - | EKO11_3111 | -
ISC [2Fe-2S] regeneration | [2Fe-1S] desulfurated iron-sulfur cluster + IscS with bound sulfur + IscU scaffold protein → 4 H+ + IscS sulfur acceptor protein + IscU with bound [2Fe-2S] cluster | cytosol | - | EKO11_1203 and EKO11_1204 | -
ISC [2Fe-2S] Synthesis II | FADH2 + 2 Fe2+ + 2 IscS with bound sulfur + IscU with bound [2Fe-2S] cluster → FAD + 6 H+ + 2 IscS sulfur acceptor protein + IscU with two bound [2Fe-2S] clusters | cytosol | - | EKO11_4552 and EKO11_1203 and EKO11_1204 | -
ISC [4Fe-4S] Reduction | FADH2 + 2 H+ + IscU with two bound [2Fe-2S] clusters → FAD + IscU with bound [4Fe-4S] cluster | cytosol | - | EKO11_1204 | -
ISC [4Fe-4S] Transfer | 4 H+ + IscU with bound [4Fe-4S] cluster → [4Fe-4S] iron-sulfur cluster + IscU scaffold protein | cytosol | - | EKO11_1205 and EKO11_1204 | -
Iron-sulfur cluster damage (peroxide, spontaneous) | 2 [4Fe-4S] iron-sulfur cluster + Hydrogen peroxide + 2 H+ → 2 [3Fe-4S] damaged iron-sulfur cluster + 2 Iron (Fe3+) + 2 H2O | cytosol | - | none (spontaneous) | -
Iron-sulfur cluster repair | [3Fe-4S] damaged iron-sulfur cluster + Fe2+ → [4Fe-4S] iron-sulfur cluster | cytosol | - | EKO11_4099 | -
Iron-sulfur cluster damage (nitrous oxide, spontaneous) | 2 [4Fe-4S] iron-sulfur cluster + 2 H+ + 2 Nitric oxide → 2 [3Fe-4S] damaged iron-sulfur cluster + 2 Iron (Fe3+) + H2O + Nitrous oxide | cytosol | - | none (spontaneous) | -
Fe(III) reduction | FADH2 + 2 Iron (Fe3+) → FAD + 2 Fe2+ + 2 H+ | cytosol | - | EKO11_4515 | -
Ferrochelatase | Fe2+ + Protoporphyrin → 2 H+ + Protoheme | cytosol | 4.99.1.1 | EKO11_3372 | -
ISC [2Fe-2S] Synthesis | FADH2 + 2 Fe2+ + 2 IscS with bound sulfur + IscU scaffold protein → FAD + 6 H+ + 2 IscS sulfur acceptor protein + IscU with bound [2Fe-2S] cluster | cytosol | - | EKO11_4552 and EKO11_1203 and EKO11_1204 | -
ISC [2Fe-2S] Transfer | 4 H+ + IscU with bound [2Fe-2S] cluster → [2Fe-2S] iron-sulfur cluster + IscU scaffold protein | cytosol | - | EKO11_1205 and EKO11_1204 | -
SUF [2Fe-2S] Synthesis | ATP + FADH2 + 2 Fe2+ + H2O + SufBCD scaffold complex + 2 SufSE with bound sulfur → ADP + FAD + 7 H+ + Phosphate + SufBCD with bound [2Fe-2S] cluster + 2 SufSE sulfur acceptor complex | cytosol | - | EKO11_4552 and EKO11_2092 and EKO11_2093 and EKO11_2094 and EKO11_2096 and EKO11_2095 | -
SUF [2Fe-2S] Synthesis II | ATP + FADH2 + 2 Fe2+ + H2O + SufBCD with bound [2Fe-2S] cluster + 2 SufSE with bound sulfur → ADP + FAD + 7 H+ + Phosphate + SufBCD with two bound [2Fe-2S] clusters + 2 SufSE sulfur acceptor complex | cytosol | - | EKO11_4552 and EKO11_2092 and EKO11_2093 and EKO11_2094 and EKO11_2096 and EKO11_2095 | -
SUF [4Fe-4S] Reduction | FADH2 + 2 H+ + SufBCD with two bound [2Fe-2S] clusters → FAD + SufBCD with bound [4Fe-4S] cluster | cytosol | - | EKO11_2092 and EKO11_2093 and EKO11_2094 | -
SUF [4Fe-4S] Transfer | 4 H+ + SufBCD with bound [4Fe-4S] cluster → [4Fe-4S] iron-sulfur cluster + SufBCD scaffold complex | cytosol | - | EKO11_2091 and EKO11_2092 and EKO11_2093 and EKO11_2094 | -
Lipoate synthase | [4Fe-4S] iron-sulfur cluster + 2 S-Adenosyl-L-methionine + H+ + NAD+ + Octanoate (protein bound) → [2Fe-2S] iron-sulfur cluster + 2 5'-Deoxyadenosine + 2 Fe2+ + Lipoate (protein bound) + 2 L-Methionine + NADH | cytosol | - | EKO11_3238 | -
5'-deoxyadenosine nuclosidase | 5'-Deoxyadenosine + H2O → 5'-deoxyribose + Adenine | cytosol | - | EKO11_3757 | -
Sirohydrochlorin ferrochelatase | Fe2+ + Sirohydrochlorin → 3 H+ + Siroheme | cytosol | 4.99.1.4 | EKO11_0376 | -
SUF [2Fe-2S] regeneration | [2Fe-1S] desulfurated iron-sulfur cluster + ATP + H2O + SufBCD scaffold complex + SufSE with bound sulfur → ADP + 5 H+ + Phosphate + SufBCD with bound [2Fe-2S] cluster + SufSE sulfur acceptor complex | cytosol | - | EKO11_2092 and EKO11_2093 and EKO11_2094 and EKO11_2096 and EKO11_2095 | -
SUF [2Fe-2S] Transfer | 4 H+ + SufBCD with bound [2Fe-2S] cluster → [2Fe-2S] iron-sulfur cluster + SufBCD scaffold complex | cytosol | - | EKO11_2091 and EKO11_2092 and EKO11_2093 and EKO11_2094 | -
SUF Cysteine desulfuration | L-Cysteine + SufSE sulfur acceptor complex → L-Alanine + SufSE with bound sulfur | cytosol | - | EKO11_2096 and EKO11_2095 | -
MoaD sulfuration (nadh, assumed) | IscS with bound sulfur + MoaD Protein with bound AMP + NADH → AMP + IscS sulfur acceptor protein + MoaD Protein with thiocarboxylate + NAD+ | cytosol | - | EKO11_1203 and EKO11_3102 | -
Molybdopterin synthase | Cyclic pyranopterin monophosphate + Copper + 2 MoaD Protein with thiocarboxylate → 5 H+ + 2 MoaD Protein with carboxylate + Molybdopterin | cytosol | - | EKO11_3102 and EKO11_3101 | -
Molybdopterin synthase sulfurylase | ATP + H+ + MoaD Protein with carboxylate → MoaD Protein with bound AMP + Diphosphate | cytosol | - | EKO11_3059 | -
Molybdopterin adenylyltransferase | ATP + H+ + Molybdopterin → Adenylated molybdopterin + Diphosphate | cytosol | 2.7.7.75 | EKO11_3902 | -
Bis-molybdenum cofactor synthase | Molybdenum cofactor + Adenylated molybdopterin → AMP + Bis-molybdenum cofactor + Copper | cytosol | - | EKO11_3058 | -
Bis-molybdopterin guanine dinucleotide synthase (single GDP) | Bis-molybdenum cofactor + GTP + H+ → Bis-molybdopterin mono-guanine dinucleotide + Diphosphate | cytosol | - | EKO11_4507 or (EKO11_4507 and EKO11_4508) | -
Bis-molybdopterin guanine dinucleotide synthase | Bis-molybdopterin mono-guanine dinucleotide + GTP + H+ → Bis-molybdopterin guanine dinucleotide + Diphosphate | cytosol | - | EKO11_4507 or (EKO11_4507 and EKO11_4508) | -
Tungsten bispterin cofactor synthase | Adenylated molybdopterin + Tungsten binding cofactor → AMP + Tungsten bispterin cofactor + Copper | cytosol | - | EKO11_3058 | -
Tungsten bispterin guanine dinucleotide synthase (single GDP) | Tungsten bispterin cofactor + GTP + H+ → Tungsten bispterin cofactor mono-guanine dinucleotide + Diphosphate | cytosol | - | EKO11_4507 or (EKO11_4507 and EKO11_4508) | -
Tungsten bispterin guanine dinucleotide synthase | Tungsten bispterin cofactor mono-guanine dinucleotide + GTP + H+ → Tungsten bispterin cofactor guanine dinucleotide + Diphosphate | cytosol | - | EKO11_4507 or (EKO11_4507 and EKO11_4508) | -
Molybdenum cofactor synthase | 2 H+ + Molybdate + Adenylated molybdopterin → AMP + Copper + H2O + Molybdenum cofactor | cytosol | - | EKO11_3058 | -
Molybdopterin cytidine dinucleotide synthase | CTP + H+ + Molybdenum cofactor → Molybdopterin cytosine dinucleotide + Diphosphate | cytosol | - | EKO11_0854 | -
Molybdopterin guanine dinucleotide synthase | GTP + H+ + Molybdenum cofactor → Molybdopterin guanine dinucleotide + Diphosphate | cytosol | - | EKO11_4507 or (EKO11_4507 and EKO11_4508) | -
Tungsten pterin cofactor synthase | 2 H+ + Adenylated molybdopterin + Tungstate → AMP + Copper + H2O + Tungsten binding cofactor | cytosol | - | EKO11_3058 | -
Thiazole phosphate synthesis | ATP + L-Cysteine + 1-deoxy-D-xylulose 5-phosphate + L-Tyrosine → 4-Hydroxy-benzyl alcohol + 4-Methyl-5-(2-phosphoethyl)-thiazole + L-Alanine + AMP + CO2 + H2O + H+ + Diphosphate | cytosol | - | EKO11_1203 and EKO11_4329 and (EKO11_4332 and EKO11_4331) and EKO11_3426 and EKO11_4330 | -
Gamma-glutamylcysteine synthetase | ATP + L-Cysteine + L-Glutamate → ADP + Gamma-L-Glutamyl-L-cysteine + H+ + Phosphate | cytosol | 6.3.2.2 | EKO11_1082 | -
Glutathione synthetase | ATP + Gamma-L-Glutamyl-L-cysteine + Glycine → ADP + Reduced glutathione + H+ + Phosphate | cytosol | 6.3.2.3 | EKO11_0781 | -
Formaldehyde glutathione ligase (spontaneous) | Formaldehyde + Reduced glutathione ⇌ Hydroxymethylglutathione | cytosol | 4.4.1.22 | none (spontaneous) | -
Formaldehyde dehydrogenase | Hydroxymethylglutathione + NAD+ ⇌ S-Formylglutathione + H+ + NADH | cytosol | 1.1.1.284 | EKO11_3486 | -
S-Formylglutathione hydralase | S-Formylglutathione + H2O → Formate + Reduced glutathione + H+ | cytosol | 3.1.2.12 | EKO11_1600 or EKO11_3487 | -
Glutathione oxidoreductase | Oxidized glutathione + H+ + NADPH ⇌ 2 Reduced glutathione + NADP+ | cytosol | 1.8.1.7 | EKO11_0243 | -
Glutamyl-tRNA synthetase | ATP + L-Glutamate + TRNA (Glu) → AMP + L-Glutamyl-tRNA(Glu) + Diphosphate | cytosol | 6.1.1.17, 6.1.1.24 | EKO11_1322 | -
Glutamyl-tRNA reductase | L-Glutamyl-tRNA(Glu) + H+ + NADPH → L-Glutamate 1-semialdehyde + NADP+ + TRNA (Glu) | cytosol | 1.2.1.70 | EKO11_2644 | -
Glutamate-1-semialdehyde aminotransferase | L-Glutamate 1-semialdehyde ⇌ 5-Amino-4-oxopentanoate | cytosol | 5.4.3.8 | EKO11_3762 | -
Porphobilinogen synthase | 2 5-Amino-4-oxopentanoate → 2 H2O + H+ + Porphobilinogen | cytosol | 4.2.1.24 | EKO11_3476 | -
Hydroxymethylbilane synthase | H2O + 4 Porphobilinogen → Hydroxymethylbilane + 4 Ammonium | cytosol | 2.5.1.61, 4.3.1.8 | EKO11_4554 | -
Uroporphyrinogen-III synthase | Hydroxymethylbilane → H2O + Uroporphyrinogen III | cytosol | 4.2.1.75 | EKO11_4555 | -
Uroporphyrinogen methyltransferase | 2 S-Adenosyl-L-methionine + Uroporphyrinogen III → 2 S-Adenosyl-L-homocysteine + Dihydrosirohydrochlorin + H+ | cytosol | 2.1.1.107 | EKO11_4556 or EKO11_0376 | -
Sirohydrochlorin dehydrogenase (NAD) | Dihydrosirohydrochlorin + NAD+ → H+ + NADH + Sirohydrochlorin | cytosol | 1.3.1.76 | EKO11_0376 | -
Sirohydrochlorin cobaltochelatase | Co2+ + Dihydrosirohydrochlorin → Cobalt-precorrin-2 + 2 H+ | cytosol | 4.99.1.3 | EKO11_0376 | -
Uroporphyrinogen decarboxylase (uroporphyrinogen III) | 4 H+ + Uroporphyrinogen III → 4 CO2 + Coproporphyrinogen III | cytosol | 4.1.1.37 | EKO11_4324 | -
Coproporphyrinogen oxidase (O2 required) | Coproporphyrinogen III + 2 H+ + O2 → 2 CO2 + 2 H2O + Protoporphyrinogen IX | cytosol | 1.3.3.3 | EKO11_1293 | -
Protoporphyrinogen oxidase (aerobic) | 1.5 O2 + Protoporphyrinogen IX → 3 H2O + Protoporphyrin | cytosol | 1.3.3.4 | EKO11_4509 | -
Protoporphyrinogen oxidase (anaerobic) | 3 Fumarate + Protoporphyrinogen IX → Protoporphyrin + 3 Succinate | cytosol | 1.3.3.4 | EKO11_4509 | -
Oxygen Independent coproporphyrinogen-III oxidase | 2 S-Adenosyl-L-methionine + Coproporphyrinogen III → 2 CO2 + 2 5'-Deoxyadenosine + 2 L-Methionine + Protoporphyrinogen IX | cytosol | 1.3.98.3, 1.3.99.22 | EKO11_4497 | -
O-Phospho-4-hydroxy-L-threonine:2-oxoglutarate aminotransferase | L-Glutamate + 2-Oxo-3-hydroxy-4-phosphobutanoate ⇌ 2-Oxoglutarate + O-Phospho-4-hydroxy-L-threonine | cytosol | 2.6.1.52 | EKO11_2923 | -
2-succinyl-5-enolpyruvyl-6-hydroxy-3-cyclohexene-1-carboxylate synthase | 2-Oxoglutarate + H+ + Isochorismate → 2-succinyl-5-enolpyruvyl-6-hydroxy-3-cyclohexene-1-carboxylate + CO2 | cytosol | 2.2.1.9 | EKO11_1499 | -
2-succinyl-6-hydroxy-2,4-cyclohexadiene 1-carboxylate synthase | 2-succinyl-5-enolpyruvyl-6-hydroxy-3-cyclohexene-1-carboxylate → 2-Succinyl-6-hydroxy-2,4-cyclohexadiene-1-carboxylate + Pyruvate | cytosol | 4.2.99.20 | EKO11_1500 | -
O-succinylbenzoate-CoA synthase | 2-Succinyl-6-hydroxy-2,4-cyclohexadiene-1-carboxylate → H2O + O-Succinylbenzoate | cytosol | 4.2.1.113 | EKO11_1502 | -
O-succinylbenzoate-CoA ligase | ATP + CoA + O-Succinylbenzoate → AMP + Diphosphate + O-Succinylbenzoyl-CoA | cytosol | 6.2.1.26 | EKO11_1503 | -
1,4-dihydroxy-2-napthoyl-CoA synthase | H+ + O-Succinylbenzoyl-CoA → 1,4-dihydroxy-2-napthoyl-CoA + H2O | cytosol | - | EKO11_1501 | -
1,4-dihydroxy-2-napthoyl-CoA thioesterase | 1,4-dihydroxy-2-napthoyl-CoA + H2O → CoA + 1,4-Dihydroxy-2-naphthoate + H+ | cytosol | - | EKO11_3143 | -
Naphthoate synthase | O-Succinylbenzoyl-CoA → CoA + 1,4-Dihydroxy-2-naphthoate | cytosol | 4.1.3.36 | EKO11_1501 | -
4-Hydroxy-L-threonine synthase | H2O + O-Phospho-4-hydroxy-L-threonine → 4-Hydroxy-L-threonine + Phosphate | cytosol | 4.2.3.1 | EKO11_3908 | -
4-Hydroxy-L-threonine kinase | 4-Hydroxy-L-threonine + ATP → ADP + H+ + O-Phospho-4-hydroxy-L-threonine | cytosol | 2.7.1 | EKO11_3909 | -
Acyl-carrier protein synthase | Apoprotein + CoA → Acyl carrier protein + H+ + Adenosine 3',5'-bisphosphate | cytosol | 2.7.8.7 | EKO11_0266 or EKO11_1170 | -
L-aspartate oxidase | L-Aspartate + Ubiquinone-8 → H+ + Iminoaspartate + Ubiquinol-8 | cytosol | - | EKO11_1159 | -
Quinolinate synthase | Dihydroxyacetone phosphate + Iminoaspartate → 2 H2O + Phosphate + Quinolinate | cytosol | 2.5.1.72 | EKO11_3136 | -
Nicotinate-nucleotide diphosphorylase (carboxylating) | 2 H+ + 5-Phospho-alpha-D-ribose 1-diphosphate + Quinolinate → CO2 + Nicotinate D-ribonucleotide + Diphosphate | cytosol | 2.4.2.19 | EKO11_3807 | -
Nicotinate-nucleotide dimethylbenzimidazole phosphoribosyltransferase | 5,6-Dimethylbenzimidazole + Nicotinate D-ribonucleotide → N1-(5-Phospho-alpha-D-ribosyl)-5,6-dimethylbenzimidazole + H+ + Nicotinate | cytosol | 2.4.2.21 | EKO11_1790 | -
Alpha-ribazole 5-phosphate phosphatase | N1-(5-Phospho-alpha-D-ribosyl)-5,6-dimethylbenzimidazole + H2O → Phosphate + N1-(alpha-D-ribosyl)-5,6-dimethylbenzimidazole | cytosol | 3.1.3.73 | EKO11_3228 | -
Adenosylcobalamin 5'-phosphate synthase | Adenosine-GDP-cobinamide + N1-(alpha-D-ribosyl)-5,6-dimethylbenzimidazole → Adenosylcobalamin + GMP + H+ | cytosol | 2.7.8.26 | EKO11_1789 | -
Cob(I)alamin adenosyltransferase | ATP + Cob(I)alamin + H+ ⇌ Adenosylcobalamin + Inorganic triphosphate | cytosol | 2.5.1.17 | EKO11_2583 | -
Cobinamide adenyltransferase | ATP + Cobinamide + H+ ⇌ Adenosyl cobinamide + Inorganic triphosphate | cytosol | 2.5.1.17 | EKO11_2583 | -
Adenosyl cobinamide kinase | Adenosyl cobinamide + ATP → Adenosyl cobinamide phosphate + ADP + H+ | cytosol | 2.7.1.156 | EKO11_1788 | -
Adenosyl cobinamide phosphate guanyltransferase | Adenosyl cobinamide phosphate + GTP + H+ → Adenosine-GDP-cobinamide + Diphosphate | cytosol | 2.7.7.62 | EKO11_1788 | -
Adenosylcobalamin phosphate synthase | N1-(5-Phospho-alpha-D-ribosyl)-5,6-dimethylbenzimidazole + Adenosine-GDP-cobinamide → Adenosylcobalamin-phosphate + GMP + H+ | cytosol | - | EKO11_1789 | -
Adenosylcobalamin phosphate phosphatase | Adenosylcobalamin-phosphate [cytosol] + H2O [periplasm] → Adenosylcobalamin [cytosol] + Phosphate [periplasm] | several | - | EKO11_3228 | -
Nicotinic acid mononucleotide pyrophosphorylase | ATP + H2O + Nicotinate + 5-Phospho-alpha-D-ribose 1-diphosphate → ADP + Nicotinate D-ribonucleotide + Phosphate + Diphosphate | cytosol | 6.3.4.21 | EKO11_2899 | -
L-aspartate oxidase | L-Aspartate + Menaquinone 8 → H+ + Iminoaspartate + Menaquinol 8 | cytosol | - | EKO11_1159 | -
L-aspartate oxidase | L-Aspartate + Fumarate → H+ + Iminoaspartate + Succinate | cytosol | 1.5.99 | EKO11_1159 | -
L-aspartate oxidase | L-Aspartate + O2 → Hydrogen peroxide + H+ + Iminoaspartate | cytosol | 1.4.3.16 | EKO11_1159 | -
Aspartate 1-decarboxylase | L-Aspartate + H+ → Beta-Alanine + CO2 | cytosol | 4.1.1.15, 4.1.1.11 | EKO11_3785 | -
Pantothenate synthase | Beta-Alanine + ATP + (R)-Pantoate → AMP + H+ + (R)-Pantothenate + Diphosphate | cytosol | 6.3.2.1 | EKO11_3783 | -
Pantothenate kinase | ATP + (R)-Pantothenate → D-4'-Phosphopantothenate + ADP + H+ | cytosol | 2.7.1.33 | EKO11_4342 | -
Phosphopantothenate-cysteine ligase | D-4'-Phosphopantothenate + CTP + L-Cysteine → N-((R)-4-Phosphopantothenoyl)-L-cysteine + CMP + H+ + Diphosphate | cytosol | 6.3.2.5 | EKO11_0084 | -
Phosphopantothenoylcysteine decarboxylase | N-((R)-4-Phosphopantothenoyl)-L-cysteine + H+ → CO2 + Pantetheine 4'-phosphate | cytosol | 4.1.1.36 | EKO11_0084 | -
Pantetheine-phosphate adenylyltransferase | ATP + H+ + Pantetheine 4'-phosphate → Dephospho-CoA + Diphosphate | cytosol | 2.7.7.3 | EKO11_0089 | -
Dephospho-CoA kinase | ATP + Dephospho-CoA → ADP + CoA + H+ | cytosol | 2.7.1.24 | EKO11_3812 | -
Triphosphoribosyl-dephospho-CoA synthase | ATP + Dephospho-CoA → 2'-(5''-triphosphoribosyl)-3'-dephospho-CoA + Adenine | cytosol | 2.4.2.52 | EKO11_3252 | -
Chorismate pyruvate lyase | Chorismate → 4-Hydroxybenzoate + Pyruvate | cytosol | 4.1.3.40 | EKO11_4281 | -
Cyclic pyranopterin monophosphate synthase | GTP + H2O → Cyclic pyranopterin monophosphate + Diphosphate | cytosol | 4.1.99.18 | EKO11_3105 and EKO11_3103 | -
3,4-Dihydroxy-2-butanone-4-phosphate synthase | D-Ribulose 5-phosphate → 3,4-dihydroxy-2-butanone 4-phosphate + Formate + H+ | cytosol | 4.1.99.12 | EKO11_0677 | -
Riboflavin synthase | 4-(1-D-Ribitylamino)-5-aminouracil + 3,4-dihydroxy-2-butanone 4-phosphate → 6,7-Dimethyl-8-(1-D-ribityl)lumazine + 2 H2O + Phosphate | cytosol | 2.5.1.9, 2.5.1.78 | EKO11_2111 | -
Riboflavin synthase | 2 6,7-Dimethyl-8-(1-D-ribityl)lumazine → 4-(1-D-Ribitylamino)-5-aminouracil + Riboflavin | cytosol | 2.5.1.9 | EKO11_3434 | -
Flavin reductase | H+ + NADPH + Riboflavin → NADP+ + Reduced riboflavin | cytosol | 1.5.1.41, 1.5.1.30 | EKO11_4515 or (EKO11_1005 and EKO11_1004) | -
Flavin reductase (NAD) | H+ + NADH + Riboflavin → NAD+ + Reduced riboflavin | cytosol | 1.5.1.41, 1.5.1.36 | EKO11_4515 | -
Riboflavin kinase | ATP + Riboflavin → ADP + FMN + H+ | cytosol | 2.7.1.26 | EKO11_3888 | -
FMN adenylyltransferase | ATP + FMN + H+ → FAD + Diphosphate | cytosol | 2.7.7.2 | EKO11_3888 | -
FMN reductase | FMN + H+ + NADH → Reduced FMN + NAD+ | cytosol | 1.5.1.41, 1.5.1.42, 1.5.1.36, 1.5.1.39, 1.5.1.- | EKO11_2893 or EKO11_4515 | -
FMN reductase | FMN + H+ + NADPH → Reduced FMN + NADP+ | cytosol | 1.5.1.38, 1.5.1.39, 1.5.1.- | EKO11_4515 or EKO11_2893 or (EKO11_1005 and EKO11_1004) | -
4-amino-2-methyl-5-phosphomethylpyrimidine synthetase | 5-amino-1-(5-phospho-D-ribosyl)imidazole + H2O + NAD+ → 4-Amino-2-methyl-5-phosphomethylpyrimidine + 2 Formate + 3 H+ + NADH | cytosol | - | EKO11_4327 | -
Phosphomethylpyrimidine kinase | 4-Amino-2-methyl-5-phosphomethylpyrimidine + ATP → 2-Methyl-4-amino-5-hydroxymethylpyrimidine diphosphate + ADP | cytosol | 2.7.4.7 | EKO11_1651 | -
2-Methyl-4-amino-5-hydroxymethylpyrimidine diphosphatase | 2-Methyl-4-amino-5-hydroxymethylpyrimidine diphosphate + H2O → 4-Amino-2-methyl-5-phosphomethylpyrimidine + H+ + Phosphate | cytosol | - | EKO11_3400 or EKO11_2700 | -
2,3-dihydroxybenzoylserine hydrolase | 2,3-dihydroxybenzoylserine + H2O → 2,3-Dihydroxybenzoate + L-Serine | cytosol | - | - | -
2,3-dihydro-2,3-dihydroxybenzoate dehydrogenase | 2,3-Dihydro-2,3-dihydroxybenzoate + NAD+ ⇌ 2,3-Dihydroxybenzoate + H+ + NADH | cytosol | 1.3.1.28 | EKO11_3269 | -
2,3-dihydroxybenzoate adenylate synthase | 2,3-Dihydroxybenzoate + ATP + H+ → (2,3-Dihydroxybenzoyl)adenylate + Diphosphate | cytosol | 2.7.7.58 | EKO11_3271 | -
Enterochelin synthase | 3 (2,3-Dihydroxybenzoyl)adenylate + 3 L-seryl-AMP → 6 AMP + Enterochelin + 9 H+ | cytosol | - | EKO11_3283 | -
(L-seryl)adenylate synthase | ATP + H+ + L-Serine ⇌ Diphosphate + L-seryl-AMP | cytosol | - | EKO11_3279 | -
1-Deoxy-D-xylulose kinase | ATP + 1-deoxy-D-xylulose → ADP + 1-deoxy-D-xylulose 5-phosphate + H+ | cytosol | 2.7.1 | EKO11_0162 | -
Erythrose 4-phosphate dehydrogenase | D-Erythrose 4-phosphate + H2O + NAD+ ⇌ 4-Phospho-D-erythronate + 2 H+ + NADH | cytosol | 1.2.1.72 | EKO11_0804 or EKO11_1996 | -
Erythronate 4-phosphate (4per) dehydrogenase | 4-Phospho-D-erythronate + NAD+ ⇌ H+ + NADH + 2-Oxo-3-hydroxy-4-phosphobutanoate | cytosol | 1.1.1.290 | EKO11_1445 | -
FAD reductase | FAD + H+ + NADH → FADH2 + NAD+ | cytosol | 1.5.1.37, 1.5.1.36, 1.5.1.45 | EKO11_4515 | -
FAD reductase | FAD + H+ + NADPH → FADH2 + NADP+ | cytosol | 1.5.1.45, 1.5.1.30 | EKO11_1005 and EKO11_1004 | -
GDP diphosphokinase | ATP + GDP → AMP + H+ + Guanosine 3',5'-bis(diphosphate) | cytosol | 2.7.6.5 | EKO11_0984 or EKO11_0073 | -
Guanosine-3',5'-bis(diphosphate) 3'-diphosphatase | H2O + Guanosine 3',5'-bis(diphosphate) → GDP + Diphosphate | cytosol | 3.1.7.2 | EKO11_0073 | -
Glutathione hydralase (periplasmic) | Reduced glutathione + H2O → Cys Gly + L-Glutamate | periplasm | 3.4.19.13 | EKO11_0296 | -
GTP cyclohydrolase I | GTP + H2O → 2-Amino-4-hydroxy-6-(erythro-1,2,3-trihydroxypropyl)dihydropteridine triphosphate + Formate + H+ | cytosol | 3.5.4.16 | EKO11_1601 | -
6-carboxy-5,6,7,8-tetrahydropterin synthase | 2-Amino-4-hydroxy-6-(erythro-1,2,3-trihydroxypropyl)dihydropteridine triphosphate + H2O → Acetaldehyde + 6-carboxy-5,6,7,8-tetrahydropterin + H+ + Inorganic triphosphate | cytosol | 4.1.2.50 | EKO11_1003 | -
7-deaza-7-carboxyguanine synthase | 6-carboxy-5,6,7,8-tetrahydropterin + H+ → 7-deaza-7-carboxyguanine + Ammonium | cytosol | 4.3.99.3 | - | -
7-cyano-7-carbaguanine synthase | ATP + 7-deaza-7-carboxyguanine + Ammonium → ADP + H2O + H+ + Phosphate + 7-cyano-7-carbaguanine | cytosol | 6.3.4.20 | EKO11_3402 | -
7-cyano-7-deazaguanine reductase | 3 H+ + 2 NADPH + 7-cyano-7-carbaguanine → 2 NADP+ + 7-aminomethyl-7-deazaguanine | cytosol | 1.7.1.13 | EKO11_0974 | -
Dihydroneopterin triphosphate 2'-epimerase | 2-Amino-4-hydroxy-6-(erythro-1,2,3-trihydroxypropyl)dihydropteridine triphosphate ⇌ Dihydromonapterin-triphosphate | cytosol | 5.1.99. | EKO11_1462 | -
Dihydroneopterin triphosphate pyrophosphatase | 2-Amino-4-hydroxy-6-(erythro-1,2,3-trihydroxypropyl)dihydropteridine triphosphate + H2O → Dihydroneopterin monophosphate + H+ + Diphosphate | cytosol | 3.6.1.67 | EKO11_3815 or EKO11_1903 | -
Dihydroneopterin monophosphate dephosphorylase | Dihydroneopterin monophosphate + H2O → Dihydroneopterin + Phosphate | cytosol | 3.6.1.- | - | -
Dihydroneopterin aldolase reversible | Dihydroneopterin ⇌ 6-hydroxymethyl dihydropterin + Glycolaldehyde | cytosol | 4.1.2.25 | EKO11_0660 | -
6-hydroxymethyl-dihydropterin pyrophosphokinase | 6-hydroxymethyl dihydropterin + ATP → 6-hydroxymethyl-dihydropterin pyrophosphate + AMP + H+ | cytosol | 2.7.6.3 | EKO11_3774 | -
Dihydroneopterin epimerase | Dihydroneopterin ⇌ Dihydromonapterin | cytosol | - | EKO11_0660 | -
Dihydromonapterin reductase | Dihydromonapterin + H+ + NADPH → NADP+ + Tetrahydromonapterin | cytosol | - | EKO11_2171 | -
GTP cyclohydrolase II (25drapp) | GTP + 3 H2O → 2,5-Diamino-6-(ribosylamino)-4-(3H)-pyrimidinone 5'-phosphate + Formate + 2 H+ + Diphosphate | cytosol | 3.5.4.25 | EKO11_2574 | -
Diaminohydroxyphosphoribosylaminopryrimidine deaminase (25drapp) | 2,5-Diamino-6-(ribosylamino)-4-(3H)-pyrimidinone 5'-phosphate + H2O + H+ → 5-Amino-6-(5'-phosphoribosylamino)uracil + Ammonium | cytosol | 3.5.4.26 | EKO11_3435 | -
5-amino-6-(5-phosphoribosylamino)uracil reductase | 5-Amino-6-(5'-phosphoribosylamino)uracil + H+ + NADPH → 5-Amino-6-(5'-phosphoribitylamino)uracil + NADP+ | cytosol | 1.1.1.193 | EKO11_3435 | -
Pyrimidine phosphatase | 5-Amino-6-(5'-phosphoribitylamino)uracil + H2O → 4-(1-D-Ribitylamino)-5-aminouracil + Phosphate | cytosol | 3.1.3.104, 3.1.3.- | - | -
GTP diphosphokinase | ATP + GTP → AMP + Guanosine 3'-diphosphate 5'-triphosphate + H+ | cytosol | 2.7.6.5 | EKO11_0984 | -
Guanosine 3'-diphosphate 5'-triphosphate 3'-diphosphatase | Guanosine 3'-diphosphate 5'-triphosphate + H2O → GTP + Diphosphate | cytosol | 3.1.7.2 | EKO11_0073 | -
Guanosine-5'-triphosphate,3'-diphosphate diphosphatase | Guanosine 3'-diphosphate 5'-triphosphate + H2O → H+ + Phosphate + Guanosine 3',5'-bis(diphosphate) | cytosol | 3.6.1.40, 3.6.1.11 | EKO11_4578 | -
Hydroxyethylthiazole kinase | 4-Methyl-5-(2-hydroxyethyl)-thiazole + ATP → 4-Methyl-5-(2-phosphoethyl)-thiazole + ADP + H+ | cytosol | 2.7.1.50 | EKO11_1650 | -
Hydroxymethylpyrimidine kinase (ATP) | 4-Amino-5-hydroxymethyl-2-methylpyrimidine + ATP → 4-Amino-2-methyl-5-phosphomethylpyrimidine + ADP + H+ | cytosol | 2.7.1.49 | EKO11_1651 or EKO11_1310 | -
Isochorismate synthase | Chorismate ⇌ Isochorismate | cytosol | 5.4.4.2 | EKO11_1498 | -
Isochorismatase | H2O + Isochorismate → 2,3-Dihydro-2,3-dihydroxybenzoate + Pyruvate | cytosol | 3.3.2.1 | EKO11_3270 | -
Isochorismate synthase | Chorismate → Isochorismate | cytosol | 5.4.4.2 | EKO11_3272 | -
Malonyl-CoA methyltransferase | S-Adenosyl-L-methionine + Malonyl CoA → S-Adenosyl-L-homocysteine + Malonyl-CoA methyl ester | cytosol | - | EKO11_3109 | -
3-Oxo-glutaryl-[ACP] methyl ester synthase | H+ + Malonyl-[acyl-carrier protein] + Malonyl-CoA methyl ester → CO2 + CoA + 3-Oxo-glutaryl-[acyl-carrier protein] methyl ester | cytosol | - | EKO11_2743 | -
3-Oxo-glutaryl-[ACP] methyl ester reductase | H+ + NADPH + 3-Oxo-glutaryl-[acyl-carrier protein] methyl ester → 3-Hydroxyglutaryl-[acyl-carrier protein] methyl ester + NADP+ | cytosol | - | EKO11_2741 | -
3-Oxo-glutaryl-[ACP] methyl ester dehydratase | 3-Hydroxyglutaryl-[acyl-carrier protein] methyl ester → Enoylglutaryl-[acyl-carrier protein] methyl ester + H2O | cytosol | 4.2.1.59 | EKO11_3738 | -
Enoylglutaryl-[ACP] methyl ester reductase | Enoylglutaryl-[acyl-carrier protein] methyl ester + H+ + NADPH → Glutaryl-[acyl-carrier protein] methyl ester + NADP+ | cytosol | 1.3.1.10 | EKO11_2562 | -
3-Oxo-pimeloyl-[ACP] methyl ester synthase | Glutaryl-[acyl-carrier protein] methyl ester + H+ + Malonyl-[acyl-carrier protein] → Acyl carrier protein + CO2 + 3-Oxo-pimeloyl-[acyl-carrier protein] methyl ester | cytosol | - | EKO11_1442 | -
3-Oxo-pimeloyl-[ACP] methyl ester reductase | H+ + NADPH + 3-Oxo-pimeloyl-[acyl-carrier protein] methyl ester → 3-Hydroxypimeloyl-[acyl-carrier protein] methyl ester + NADP+ | cytosol | - | EKO11_2741 | -
3-Oxo-pimeloyl-[ACP] methyl ester dehydratase | 3-Hydroxypimeloyl-[acyl-carrier protein] methyl ester → Enoylpimeloyl-[acyl-carrier protein] methyl ester + H2O | cytosol | 4.2.1.59 | EKO11_3738 | -
Enoylpimeloyl-[ACP] methyl ester reductase | Enoylpimeloyl-[acyl-carrier protein] methyl ester + H+ + NADPH → NADP+ + Pimeloyl-[acyl-carrier protein] methyl ester | cytosol | 1.3.1.10 | EKO11_2562 | -
Pimeloyl-[ACP] methyl ester esterase | H2O + Pimeloyl-[acyl-carrier protein] methyl ester → Methanol + Pimeloyl-[acyl-carrier protein] | cytosol | 3.1.1.85 | EKO11_0331 | -
3-methyl-2-oxobutanoate hydroxymethyltransferase | 3-Methyl-2-oxobutanoate + H2O + 5,10-Methylenetetrahydrofolate → 2-Dehydropantoate + 5,6,7,8-Tetrahydrofolate | cytosol | 2.1.2.11 | EKO11_3782 | -
2-dehydropantoate 2-reductase | 2-Dehydropantoate + H+ + NADPH → NADP+ + (R)-Pantoate | cytosol | 1.1.1.169 | EKO11_3424 or EKO11_4582 | -
Lipoate-ATP adenylate transferase | ATP + Lipoate → Lipoyl-AMP + Diphosphate | cytosol | 6.3.1.20, 2.7.7.63 | EKO11_3928 | -
Lipoyl-adenylate protein ligase | Lipoyl-AMP → AMP + Lipoate (protein bound) | cytosol | - | EKO11_3928 | -
NAD diphosphatase | H2O + NAD+ → AMP + 2 H+ + NMN | cytosol | 3.6.1.22, 3.6.1.9 | EKO11_4325 or EKO11_1317 | -
Nicotinamide-nucleotide adenylyltransferase | ATP + H+ + NMN → NAD+ + Diphosphate | cytosol | 2.7.7.18, 2.7.7.1 | EKO11_3924 or EKO11_3227 | -
Nicotinamide-nucleotide amidase | H2O + NMN → Ammonium + Nicotinate D-ribonucleotide | cytosol | 3.5.1.42 | - | -
NMN nucleosidase | H2O + NMN → H+ + Nicotinamide + Alpha-D-Ribose 5-phosphate | cytosol | 3.2.2.14 | - | -
Nicotinamidase | H2O + Nicotinamide → Nicotinate + Ammonium | cytosol | 3.5.1.19 | EKO11_2007 | -
Lipoyl(octanoyl) transferase | H+ + Octanoyl-ACP (n-C8:0ACP) → Acyl carrier protein + Octanoate (protein bound) | cytosol | - | EKO11_3236 | -
NAD kinase | ATP + NAD+ → ADP + H+ + NADP+ | cytosol | 2.7.1.23 | EKO11_1125 | -
NAD nucleosidase | H2O + NAD+ → ADPribose + H+ + Nicotinamide | cytosol | 3.5.1.-, 3.2.2.5, 3.2.2.6 | - | -
NADP phosphatase | H2O + NADP+ → NAD+ + Phosphate | cytosol | 3.1.3.2, 3.1.3.-, 3.1.3.1 | - | -
NAD synthase (nh3) | ATP + Deamino-NAD+ + Ammonium → AMP + H+ + NAD+ + Diphosphate | cytosol | 6.3.5.1, 6.3.1.5 | EKO11_2035 | -
Octanoate non-lipoylated apo domain ligase | ATP + H+ + Octanoate (n-C8:0) → AMP + Octanoate (protein bound) + Diphosphate | cytosol | - | EKO11_3928 | -
Thiamine kinase | ATP + Thiamin → ADP + H+ + Thiamin monophosphate | cytosol | 2.7.1.89 | EKO11_2728 | -
Tyrosine lyase | S-Adenosyl-L-methionine + NADPH + L-Tyrosine → P-Cresol + 5'-Deoxyadenosine + Dehydroglycine + H+ + L-Methionine + NADP+ | cytosol | 4.1.99.19 | EKO11_4331 | -
Biotin sulfoxide reductase | D-biotin d-sulfoxide + H+ + NADPH → Biotin + H2O + NADP+ | cytosol | 1.-.-.- | EKO11_0177 | -
Biotin sulfoxide reductase | D-biotin d-sulfoxide + H+ + NADH → Biotin + H2O + NAD+ | cytosol | - | EKO11_0177 | -
Nmn hydrolysis | H2O + NMN → Phosphate + N Ribosylnicotinamide | extracellular space | 3.1.3.5, 3.1.3.- | EKO11_1003 | -
Ribosylnicotinamide kinase | ATP + N Ribosylnicotinamide → ADP + H+ + NMN | cytosol | 2.7.1.22 | EKO11_3924 | -

Genes: EKO11_3400, EKO11_2700, EKO11_3908, EKO11_3757, EKO11_0384, EKO11_1961, EKO11_1788, EKO11_1789, EKO11_1182, EKO11_2966, EKO11_0266, EKO11_1170, EKO11_2738, EKO11_3435, EKO11_1159, EKO11_3058, EKO11_4507, EKO11_4508, EKO11_3111, EKO11_3785, EKO11_2583, EKO11_3402, EKO11_0974, EKO11_2646, EKO11_4281, EKO11_1003, EKO11_3105, EKO11_3103, EKO11_1293, EKO11_4497, EKO11_3112, EKO11_4524, EKO11_0677, EKO11_3108, EKO11_4327, EKO11_3269, EKO11_3271, EKO11_2171, EKO11_3864, EKO11_1450, EKO11_4385, EKO11_1501, EKO11_3143, EKO11_0660, EKO11_3110, EKO11_1462, EKO11_0541, EKO11_3428, EKO11_3884, EKO11_1530, EKO11_3815, EKO11_1903, EKO11_3812, EKO11_3424, EKO11_4582, EKO11_3745, EKO11_2562, EKO11_3429, EKO11_0162, EKO11_3283, EKO11_0804, EKO11_1996, EKO11_4515, EKO11_4099, EKO11_1005, EKO11_1004, EKO11_3762, EKO11_3888, EKO11_2893, EKO11_3486, EKO11_0984, EKO11_0073, EKO11_1082, EKO11_2644, EKO11_1322, EKO11_0243, EKO11_0296, EKO11_3372, EKO11_0781, EKO11_1601, EKO11_2574, EKO11_4578, EKO11_4280, EKO11_3418, EKO11_1650, EKO11_1203, EKO11_4554, EKO11_1651, EKO11_1310, EKO11_3774, EKO11_0842, EKO11_1204, EKO11_4552, EKO11_1205, EKO11_1498, EKO11_3272, EKO11_3270, EKO11_3109, EKO11_0836, EKO11_1218, EKO11_3193, EKO11_1023, EKO11_1022, EKO11_3102, EKO11_0854, EKO11_3782, EKO11_3902, EKO11_3101, EKO11_3059, EKO11_3928, EKO11_4325, EKO11_1317, EKO11_3236, EKO11_1125, EKO11_3238, EKO11_2035, EKO11_2899, EKO11_3924, EKO11_3227, EKO11_2007, EKO11_1790, EKO11_3807, EKO11_3738, EKO11_2741, EKO11_2743, EKO11_0531, EKO11_2923, EKO11_3204, EKO11_0824, EKO11_2136, EKO11_3860, EKO11_1169, EKO11_3120, EKO11_4516, EKO11_1454, EKO11_4522, EKO11_1442, EKO11_1445, EKO11_3783, EKO11_0331, EKO11_4342, EKO11_3476, EKO11_0084, EKO11_0089, EKO11_4509, EKO11_2138, EKO11_4531, EKO11_3136, EKO11_3228, EKO11_2092, EKO11_2093, EKO11_2094, EKO11_2096, EKO11_2095, EKO11_2111, EKO11_3434, EKO11_2091, EKO11_1499, EKO11_3279, EKO11_1600, EKO11_3487, EKO11_1500, EKO11_0376, EKO11_1503, EKO11_1502, EKO11_4329, EKO11_4332, EKO11_3426, EKO11_4330, EKO11_2728, EKO11_3432, EKO11_4328, EKO11_3252, EKO11_4331, EKO11_4556, EKO11_4555, EKO11_4324, EKO11_3744, EKO11_0177, EKO11_3909

Subsystem: Cofactor and Prosthetic Group Biosynthesis